Candidate Homo sapiens genes, from OCR of the figure and alias matching: HGF, CDH5, STAT3

Caption: Biological responses leading to angiogenesis driven by the HGF–Met pathway.
Paper: HGF–Met Pathway in Regeneration and Drug Discovery. Kunio Matsumoto, et al. Biomedicines. 2014 Dec;2(4):275-300. PMC5344275, F4
Pathway figure: Biological responses leading to angiogenesis driven by the HGF–Met pathway
